theobromine:oxygen oxidoreductase (N3-demethylating)
KEGG reaction R07962

Equation:
Theobromine + NADPH + H+ + Oxygen <=> 7-Methylxanthine + NADP+ + Formaldehyde + H2O

Compounds:
H2O (C00001, H2O)
NADPH (C00005, C21H30N7O17P3)
NADP+ (C00006, C21H29N7O17P3)
Oxygen (C00007, O2)
Formaldehyde (C00067, CH2O)
H+ (C00080, H)
Theobromine (C07480, C7H8N4O2)
7-Methylxanthine (C16353, C6H6N4O2)

Substrate-product pairs:
NADPH / NADP+ (RC00001)
Theobromine / 7-Methylxanthine (RC00334)
Formaldehyde / Theobromine (RC01797)

Pathways:
Caffeine metabolism (map00232)
Metabolic pathways (map01100)
Biosynthesis of secondary metabolites (map01110)
Microbial metabolism in diverse environments (map01120)

Modules:
Caffeine degradation, caffeine => xanthine (M00915)

Enzymes:
methylxanthine N3-demethylase (EC 1.14.13.179)

Orthologs:
methylxanthine N3-demethylase (ndmB, K21723)

Cross-references:
RHEA: 36290
